Deleted entry
EC 5.3.1.18
Class: Isomerases > Intramolecular oxidoreductases > Interconverting aldoses and ketoses, and related compounds

Comment:
* Deleted entry: glucose isomerase. Reaction is due to EC 5.3.1.9 glucose-6-phosphate isomerase, in the presence of arsenate, or EC 5.3.1.5 xylose isomerase

History:
* EC 5.3.1.18 created 1972, deleted 1978
